Class: catalytic receptor

Ligands:
1. etrolizumab (antibody, inhibition; human; PMID 21232034)

Target: integrin αEβ7
Family: Integrins
Subunits: integrin, alpha E subunit (antigen CD103, human mucosal lymphocyte antigen 1; alpha polypeptide)|integrin, beta 7 subunit